Organism: Rattus norvegicus
Source: CORUM 5.0

Subunits:
1. Dlg1
2. Dlg3

Complex: Dlg3-Dlg1 complex